Text mining of the figure suggests these Homo sapiens genes: CAD, GC, GCG

Caption: Differentially expressed genes (DEGs) involved in flavonoid metabolic pathway and lignin metabolic pathway. Numbers in parentheses following each gene name indicate the number of corresponding DEGs. The expression values of DEGs were normalized by log2-transformed (FPKM + 1).
Paper: Transcriptome and Phytochemical Analyses Provide New Insights Into Long Non-Coding RNAs Modulating Characteristic Secondary Metabolites of Oolong Tea (Camellia sinensis) in Solar-Withering. Chen Zhu, et al. Front Plant Sci. 2019;10:1638. PMC6941427, F4
Pathway figure: Differentially expressed genes (DEGs) involved in flavonoid metabolic pathway and lignin metabolic pathway
